3-oxo-docosapentaenoyl-CoA (cpd28753) in ModelSEED biochemistry

formula C43H62N7O18P3S, charge -4, mass 1089.98; SMILES CC/C=C\C/C=C\C/C=C\C/C=C\C/C=C\CCCC(=O)CC(=O)SCCNC(=O)CCNC(=O)[C@H](O)C(C)(C)COP(=O)([O-])OP(=O)([O-])OC[C@H]1O[C@@H](n2cnc3c(N)ncnc32)[C@H](O)[C@@H]1OP(=O)([O-])[O-]; InChIKey SLYKKQSPRFJDAF-HVGANWHPSA-J

Synonyms: (5Z,8Z,11Z,14Z,17Z)-3-oxodocosa-5,8,11,14,17-pentaenoyl-CoA; (5Z,8Z,11Z,14Z,17Z)-3-oxodocosapentaenoyl-CoA; (7Z,10Z,13Z,16Z,19Z)-3-oxodocosapentaenoyl-CoA; (7Z,10Z,13Z,16Z,19Z)-3-oxodocosapentaenoyl-coenzyme A(4-); 3'-phosphonatoadenosine 5'-{3-[(3R)-4-({3-[(2-{[(7Z,10Z,13Z,16Z,19Z)-3-oxodocosa-7,10,13,16,19-pentaenoyl]sulfanyl}ethyl)amino]-3-oxopropyl}amino)-3-hydroxy-2,2-dimethyl-4-oxobutyl] diphosphate}; 3-oxodocosapentaenoyl-CoA; all-cis-3-oxodocosa-7,10,13,16,19-pentaenoyl-CoA(4-); all-cis-3-oxodocosa-7,10,13,16,19-pentaenoyl-coenzyme A(4-)

MetaCyc CPD-14423; ChEBI 73863

Formed in:
- H+ + Malonyl-CoA + eicosapentaenoyl CoA <=> CoA + CO2 + 3-oxo-docosapentaenoyl-CoA (rxn28223)
- H+ + Malonyl-CoA + (5Z,8Z,11Z,14Z,17Z)-Icosapentaenoyl-CoA <=> CoA + CO2 + 3-oxo-docosapentaenoyl-CoA (rxn50510)
Consumed in:
- H+ + NADH-P-OR-NOP + 3-oxo-docosapentaenoyl-CoA <=> NAD-P-OR-NOP + 3-hydroxy-docosapentaenoyl-CoA (rxn28224, EC 1.1.1.100)
- NADPH + H+ + 3-oxo-docosapentaenoyl-CoA <=> NADP + 3-hydroxy-docosapentaenoyl-CoA (rxn37627, EC 1.1.1.100)
- NADH + H+ + 3-oxo-docosapentaenoyl-CoA <=> NAD + 3-hydroxy-docosapentaenoyl-CoA (rxn37628, EC 1.1.1.100)